# MFS transporter, DHA2 family, low affinity ammonium transporter
KEGG ortholog K28059
Symbol: AMF1

[Functional classification]
KEGG Orthology (KO) > Brite Hierarchies > Protein families: signaling and cellular processes > Transporters
Transporters > Major facilitator superfamily (MFS) > Drug transporters > Drug:H+ antiporter-2 (14 spanner) (DHA2) family

[Genes in model organisms]
Saccharomyces cerevisiae (budding yeast): AMF1
Schizosaccharomyces pombe (fission yeast): amf1

[Cross-references]
COG: COG2814
GO: 0008519
TC: 2.A.1.3.52

[References]
Chiasson DM et al. Soybean SAT1 (Symbiotic Ammonium Transporter 1) encodes a bHLH transcription factor involved in nodule growth and NH4+ transport. Proc Natl Acad Sci U S A 111:4814-9 (2014) doi:10.1073/pnas.1312801111
